Pathway figure: Nuclear factor Y controls flowering time
Paper: The Arabidopsis thaliana Nuclear Factor Y Transcription Factors. Hang Zhao, et al. Front Plant Sci. 2016;7:2045. PMC5222873, F4
Text mining of the figure suggests these Homo sapiens genes: AGA, CRY1, CRY2, C9, C3

Caption: Nuclear factor Y controls flowering time. (A) In the photoperiod pathway, the NF-Y complex can interact with CONSTANS (CO) protein, then binds the promoter region of FT and enhances its transcription. In the gibberellin (GA) signaling pathway, DELLA interacts with FLC and enhances transcriptional repression of FT and SUPPRESOR OF OVEREXPRESSION OF CONSTANS1 (SOC1) by FLC. DELLA also represses the interaction of CO with NF-YB2, thus preventing the CO-NF-Y complex from promoting expression of FT and SOC1. (B) A diagram indicating the detailed molecular mechanism is shown in the region in gray in (A). NF-YA1, YA4, and YB1 repress the expression of FT and thus delay flowering; NF-YC1 increases the transcription of FT and SOC1, thus promoting flowering. NF-YB2/B3 and YC3/YC4/YC9 can form a complex with CO and regulate the expression of FT. Moreover, NF-YA2/YB2 and NF-YB3/YC9 interact with CO and regulate the expression of SOC1. (C) CO and NF-Y regulate FT expression. At dawn, NF-YA1-YB-YC form a heterotrimeric complex that binds to the promoter of FT thus repressing its transcription. At dusk, CO competes with NF-YA1 to form a heterotrimeric complex NF-YB-YC-CO to promote the transcription of FT.
